A pathway in Vitis vinifera.

Interactions (the order is not curated; it follows the arrows of the diagram):
1. Geranyl diphosphate is converted to (-)-Limonene (catalysed by LS)
2. (-)-Limonene is converted to (-)-trans-Isopiperitenol (catalysed by L3H)
3. (-)-Limonene is converted to (-)-trans-Carveol (catalysed by L6H)
4. (-)-trans-Isopiperitenol is converted to (+)-cis-Isopulegone (catalysed by ISPD, ISPR)
5. (+)-cis-Isopulegone is converted to (+)-Pulegone (catalysed by ISPI)
6. (+)-Pulegone is converted to (+)-Menthofuran (catalysed by MFS)
7. (+)-Pulegone is converted to (-)-Menthone (catalysed by PR)
8. (+)-Pulegone is converted to (+)-Isomenthone (catalysed by PR)
9. (-)-Menthone is converted to (+)-Neomenthol (catalysed by MNR 1)
10. (-)-Menthone is converted to (-)-Menthol (catalysed by MMR 1)
11. (+)-Isomenthone is converted to (+)-Neoisomenthol (catalysed by MMR 2)
12. (+)-Isomenthone is converted to (+)-Isomenthol (catalysed by MNR 2)
13. (-)-trans-Carveol is converted to (-)-Carvone (catalysed by CDH)

Genes and proteins (11): PR, CDH, ISPR, MFS, MMR 1, LS, MNR 1, L3H, L6H, MMR 2, MNR 2

Metabolites: (+)-Isomenthol, (+)-Pulegone (KEGG Compound C09893), (-)-Menthone (KEGG Compound C00843), (+)-cis-Isopulegone (KEGG Compound C11951), (+)-Isomenthone (KEGG Compound C11952), (-)-trans-Carveol (KEGG Compound C00964), (-)-trans-Isopiperitenol (KEGG Compound C01123), (+)-Neomenthol (KEGG Compound C00553), (-)-Limonene (KEGG Compound C00521), (-)-Carvone (KEGG Compound C01767), (-)-Menthol (KEGG Compound C00400), (+)-Menthofuran (KEGG Compound C18025), (+)-Neoisomenthol, Geranyl diphosphate (KEGG Compound C00341)

This is the pathway: Monoterpene biosynthesis pathway in mint
Organism: Vitis vinifera. WikiPathways WP4701.
Classified as: monoterpene biosynthetic pathway

Monoterpenes (C10) are the major group of compounds within the essential oils of the mint (Lamiaceae) family. Peppermint (Mentha × piperita)is considered a model system for the study of monoterpene metabolism, which main steps are depicted in this pathway.


This pathway is annotated well enough for data analysis, however please do not add the "Approved Version" tag yet, since this allocates the PW to the incorrect species (grape vs mint). The WikiPathways team is working on a solution.

Notes on components:
- PR: (+)-pulegone reductase https://www.ncbi.nlm.nih.gov/protein/34559418 ---------PulR-1------------ M. longifolia Chromosome: 3 Location Identifier: Mlong585_09229 Number of Introns: 4 Expression Level in Glandular Trichomes[TPM]: 3116 Homology to Canonical Genes: 95 % identity to Q6WAU0 ---------PulR-2------------ M. longifolia Chromosome: 3 Location Identifier: Mlong585_09276 Number of Introns: 4 Expression Level in Glandular Trichomes[TPM]: 3116 Homology to Canonical Genes: 95 % identity to Q6WAU0 Mlong585_09276 ---------PulR-3------------ M. longifolia Chromosome: 3 Location Identifier: Mlong585_09230 Number of Introns: 0 Expression Level in Glandular Trichomes[TPM]: n/a Homology to Canonical Genes: pseudogene (premature stop codon) ---------PulR-L1------------ M. longifolia Chromosome: 2 Location Identifier: Mlong585_06346 Number of Introns: 4 Expression Level in Glandular Trichomes[TPM]: 153 Homology to Canonical Genes: 92 % identity to Q6WAU0
- CDH: (-)-trans-carveol dehydrogenase https://www.ncbi.nlm.nih.gov/protein/148887811
- ISPR: (-)-trans-isopipertenone reductase (-)-Isopiperitenone reductase https://www.ncbi.nlm.nih.gov/protein/34559416 ---------ISPR-1------------ M. longifolia Chromosome: 11 Location Identifier: Mlong585_36604 Number of Introns: 4 Expression Level in Glandular Trichomes[TPM]: 20 Homology to Canonical Genes: 94 % identity to Q6WAU1 ---------ISPR-2------------ M. longifolia Chromosome: 11 Location Identifier: Mlong585_36605 Number of Introns: 4 Expression Level in Glandular Trichomes[TPM]: 20 Homology to Canonical Genes: 99 % identity to Q6WAU1
- MFS: (+)-menthofuran synthase https://www.ncbi.nlm.nih.gov/protein/158979036 ---------MFS-L1------------ M. longifolia Chromosome: 2 Location Identifier: Mlong585_05231 Number of Introns: 2 Expression Level in Glandular Trichomes[TPM]: 1180 Homology to Canonical Genes: 90 % identity to Q947B7
- MMR 1: (-)-methone:(-)-menthol reductase https://www.ncbi.nlm.nih.gov/protein/1023043139 ---------MMR-L1------------ M. longifolia Chromosome: 11 Location Identifier: Mlong585_36607 Number of Introns: 6 Expression Level in Glandular Trichomes[TPM]: 107 Homology to Canonical Genes: 87 %identity to Q9XHE7
- LS: (-)-Limonene Synthase https://www.ncbi.nlm.nih.gov/protein/511636128 ---------LS-1------------ M. longifolia Chromosome: 5 Location Identifier: Mlong585_17628 Number of Introns: 6 Expression Level in Glandular Trichomes[TPM]: 5246 Homology to Canonical Genes: 98% identity to Q40322 ---------LS-2------------ M. longifolia Chromosome: 5 Location Identifier: Mlong585_17636 Number of Introns: 6 Expression Level in Glandular Trichomes[TPM]: 5246 Homology to Canonical Genes: 98% identity to Q40322
- ISPD: (-)-Isopiperitenol / (-)-carveol dehydrogenase ---------ISPD-1------------ M. longifolia Chromosome: 2 Location Identifier: Mlong585_04858 Number of Introns: 0 Expression Level in Glandular Trichomes[TPM]: 137 Homology to Canonical Genes: 98 %identity to Q5C9I9 ---------ISPD-2------------ M. longifolia Chromosome: 2 Location Identifier: Mlong585_04874 Number of Introns: 0 Expression Level in Glandular Trichomes[TPM]: 137 Homology to Canonical Genes: 98 %identity to Q5C9I9 ---------ISPD-L1------------ M. longifolia Chromosome: 2 Location Identifier: Mlong585_04859 Number of Introns: 0 Expression Level in Glandular Trichomes[TPM]: 127 Homology to Canonical Genes: 72 % identity to Q5C9I9 ---------ISPD-L2------------ M. longifolia Chromosome: 2 Location Identifier: Mlong585_04873 Number of Introns: 0 Expression Level in Glandular Trichomes[TPM]: 127 Homology to Canonical Genes: 72 % identity to Q5C9I9
- MNR 1: (-)-Menthone:(+)-isomenthol reductase-like https://www.ncbi.nlm.nih.gov/protein/33950276 ---------MNR-L1------------ M. longifolia Chromosome: 11 Location Identifier: Mlong585_36608 Number of Introns: 0 Expression Level in Glandular Trichomes[TPM]: n/a Homology to Canonical Genes: pseudogene (premature stop codon)
- L3H: (-)-Limonene 3-hydroxylase https://www.ncbi.nlm.nih.gov/protein/693445895 ---------L3H-1------------ M. longifolia Chromosome: 5 Location Identifier: Mlong585_17637 Number of Introns: 1 Expression Level in Glandular Trichomes[TPM]: 2281 Homology to Canonical Genes: 99 % identity to Q9XHE7 ---------L3H-2------------ M. longifolia Chromosome: 5 Location Identifier: Mlong585_17629 Number of Introns: 1 Expression Level in Glandular Trichomes[TPM]: 2281 Homology to Canonical Genes: 99 % identity to Q9XHE7 ---------L3H-3------------ M. longifolia Chromosome: 9 Location Identifier: Mlong585_30867 Number of Introns: 1 Expression Level in Glandular Trichomes[TPM]: 2475 Homology to Canonical Genes: 97 % identity to Q9XHE7 ---------L3H-4------------ M. longifolia Chromosome: 9 Location Identifier: Mlong585_30867 Number of Introns: 1 Expression Level in Glandular Trichomes[TPM]: 2475 Homology to Canonical Genes: 97 % identity to Q9XHE7
- L6H: (-)-limonene 6-hydroxylase https://www.ncbi.nlm.nih.gov/protein/47933782
- ISPI: (+)-cis-isopulegone isomerase
- MMR 2: (-)-methone:(-)-menthol reductase https://www.ncbi.nlm.nih.gov/protein/1023043139 ---------MMR-L1------------ M. longifolia Chromosome: 11 Location Identifier: Mlong585_36607 Number of Introns: 6 Expression Level in Glandular Trichomes[TPM]: 107 Homology to Canonical Genes: 87 %identity to Q9XHE7
- MNR 2: (-)-Menthone:(+)-isomenthol reductase-like https://www.ncbi.nlm.nih.gov/protein/33950276 ---------MNR-L1------------ M. longifolia Chromosome: 11 Location Identifier: Mlong585_36608 Number of Introns: 0 Expression Level in Glandular Trichomes[TPM]: n/a Homology to Canonical Genes: pseudogene (premature stop codon
Literature for components:
- PR: PMID 16292524
- CDH: PMID 16292524
- (-)-trans-Carveol: PMID 16292524
- ISPR: PMID 16292524
- MFS: PMID 16292524
- (-)-Limonene: PMID 16292524
- MMR 1: PMID 16292524
- LS: PMID 16292524
- MNR 1: PMID 16292524
- L3H: PMID 16292524
- L6H: PMID 16292524
- ISPI: PMID 16292524
- MMR 2: PMID 16292524
- MNR 2: PMID 16292524
References:
- McConkey ME et al. (2000) Developmental regulation of monoterpene biosynthesis in the glandular trichomes of peppermint. Plant Physiol. PMID 10631265
- Croteau RB et al. (2005) (-)-Menthol biosynthesis and molecular genetics. Naturwissenschaften. PMID 16292524